MIBiG BGC0000488: circularin A

Organism: Clostridium beijerinckii (NCBI taxon 1520)
Biosynthetic class: ribosomal, unmodified
Locus: AJ566621.1. Evidence linking the locus to the compound: Heterologous expression
Annotation: completeness complete, quality questionable.

Compounds
- circularin A: bioactivity: antibacterial

Only partial  expression data in Lactococcus or Enterococcus. No direct data on Clostridium. Same class as enterocin AS-48

Genes, in cluster order
- cfgR (CAD97576.1; 258 aa, + strand): putative response regulator
- cfgK (CAD97577.1; 425 aa, + strand): putative histidine kinase
- cfg02 (CAD97578.1; 199 aa, - strand): putative ArgB homologue. predicted role: biosynthetic; domains AgrB
- cfg01 (CAD97579.1; 130 aa, - strand): hypothetical protein
- cirA (CAD97580.1; 72 aa, + strand): circularin A precursor. predicted role: biosynthetic; domains Bacteriocin_IId
- cirB (CAD97581.1; 581 aa, + strand): CirB protein
- cirC (CAD97582.1; 185 aa, + strand): CirC protein
- cirD (CAD97583.1; 221 aa, + strand): ATP-binding protein. predicted role: transport
- cirE (CAD97584.1; 49 aa, + strand): circularin immunity protein
- cirG (CAD97585.1; 475 aa, + strand): putative hylD family protein. predicted role: transport
- cirH (CAD97586.1; 248 aa, + strand): ATP binding protein. predicted role: transport
- cirI (CAD97587.1; 422 aa, + strand): putative ABC transporter permease

References: PMID 14532033